linalool
Stomoxys calcitrans, Comparative Toxicogenomics Database, MeSH C018584

Effects on cell and tissue processes:
- linalool results in increased chemosensory behavior (PMID 23564737)
- linalool results in decreased flight behavior (PMID 23564737)
- linalool results in increased positive regulation of chemorepellent activity (PMID 23564737)
- linalool results in decreased positive regulation of host-seeking behavior (PMID 23564737)
- linalool results in increased response to odorant, in Arthropod Antennae (PMID 23564737)
